Candidate Homo sapiens genes, from OCR of the figure and alias matching: MST1, LATS2, LATS1, WAS

Caption: (i) Under growth-suppressing conditions, LLPS of the transcriptional regulator TAZ is blocked by the upstream kinases Mst1/2 and LATS1/2, which induce TAZ phosphorylation and degradation in the cytosol. (ii) Under growth-stimulating conditions, however, Mst1/2 and LATS1/2 are inactive, allowing TAZ to enter the nucleus (iii) and undergo phase separation via multivalent self-association driven by its WW and coiled-coil (CC) domains, as well as intrinsic disorder within its TEAD-binding (TB) and transactivation (TA) domains (iv). TAZ condensates recruit TEAD proteins and numerous other transcription factors, efficiently inducing target gene transcription.
Paper: Liquid-liquid phase separation: Orchestrating cell signaling through time and space. Qi Su, et al. Mol Cell. ;81(20):4137-4146. PMC8541918, F5
Pathway figure: Phosphorylation regulates Hippo pathway LLPS
